Equation: L-histidine + 3 S-adenosyl-L-methionine = hercynine + 3 S-adenosyl-L-homocysteine + 3 H(+)
Left side:
- L-histidine [L-histidine zwitterion]: CHEBI:57595; formula C6H9N3O2, charge 0; SMILES [NH3+][C@@H](Cc1c[nH]cn1)C(=O)[O-]
- 3 x S-adenosyl-L-methionine [S-adenosyl-L-methionine zwitterion]: CHEBI:59789; formula C15H23N6O5S, charge 1; SMILES C[S+](CC[C@H]([NH3+])C(=O)[O-])C[C@H]1O[C@@H](n2cnc3c(N)ncnc32)[C@H](O)[C@@H]1O
Right side:
- hercynine [Nα,Nα,Nα-trimethyl-L-histidine]: CHEBI:15781; formula C9H15N3O2, charge 0; SMILES C[N+](C)(C)[C@@H](Cc1c[nH]cn1)C(=O)[O-]
- 3 x S-adenosyl-L-homocysteine [S-adenosyl-L-homocysteine zwitterion]: CHEBI:57856; formula C14H20N6O5S, charge 0; SMILES Nc1ncnc2c1ncn2[C@@H]1O[C@H](CSCC[C@H]([NH3+])C(=O)[O-])[C@@H](O)[C@H]1O
- 3 x H(+) [hydron]: CHEBI:15378; formula H, charge 1; SMILES [H+]
Reaction SMILES (left to right): [NH3+][C@@H](CC1=CNC=N1)C(=O)[O-].C[S+](CC[C@H]([NH3+])C(=O)[O-])C[C@H]1O[C@@H](N2C=NC3=C2N=CN=C3N)[C@H](O)[C@@H]1O.C[S+](CC[C@H]([NH3+])C(=O)[O-])C[C@H]1O[C@@H](N2C=NC3=C2N=CN=C3N)[C@H](O)[C@@H]1O.C[S+](CC[C@H]([NH3+])C(=O)[O-])C[C@H]1O[C@@H](N2C=NC3=C2N=CN=C3N)[C@H](O)[C@@H]1O>>C[N+](C)(C)[C@@H](CC1=CNC=N1)C(=O)[O-].NC1=NC=NC2=C1N=CN2[C@@H]1O[C@H](CSCC[C@H]([NH3+])C(=O)[O-])[C@@H](O)[C@H]1O.NC1=NC=NC2=C1N=CN2[C@@H]1O[C@H](CSCC[C@H]([NH3+])C(=O)[O-])[C@@H](O)[C@H]1O.NC1=NC=NC2=C1N=CN2[C@@H]1O[C@H](CSCC[C@H]([NH3+])C(=O)[O-])[C@@H](O)[C@H]1O.[H+].[H+].[H+]
Status: approved, chemically balanced.

Enzymes curated in Swiss-Prot (7 proteins, 7 organisms):
- Mycolicibacterium smegmatis (strain ATCC 700084 / mc(2)155) (Mycobacterium smegmatis): egtD (A0R5M8; experimental; PMID:20420449, PMID:25404173)
- Neurospora crassa (strain ATCC 24698 / 74-OR23-1A / CBS 708.71 / DSM 1257 / FGSC 987): egt-1 (Q7RX33; experimental; PMID:5484456)
- Aspergillus fumigatus (strain ATCC MYA-4609 / CBS 101355 / FGSC A1100 / Af293) (Neosartorya fumigata): egtA (Q4WZV3; physiological direction left-to-right; by similarity)
- Aspergillus oryzae (strain ATCC 42149 / RIB 40) (Yellow koji mold): egt1 (Q2UD95; physiological direction left-to-right; by similarity)
- Mycobacterium tuberculosis (strain ATCC 25618 / H37Rv): egtD (P9WN47; by similarity)
- Mycobacterium tuberculosis (strain CDC 1551 / Oshkosh): egtD (P9WN46; by similarity)
- Schizosaccharomyces pombe (strain 972 / ATCC 24843) (Fission yeast): egt1 (O94632; by similarity)

Literature: PMID:25404173, PMID:5484456, PMID:20420449

Enzyme classification: EC 2.1.1.44, L-histidine N(alpha)-methyltransferase
Gene Ontology function: GO:0052706 L-histidine N(alpha)-methyltransferase activity
Cross-references: MetaCyc RXN-14431; KEGG R01169
Comment: Multi-step reaction: RHEA:38475 and RHEA:38479 and RHEA:11104.
Rhea entry RHEA:38471.
